Organism: Pseudomonas aeruginosa PAO1
Location: Cytoplasmic

Protein: probable flagellar assembly protein (PA1103); also called fliH